Biotinyl-CoA (cpd01302) in ModelSEED biochemistry

formula C31H46N9O18P3S2, charge -4, mass 990.0; SMILES CC(C)(COP(=O)([O-])OP(=O)([O-])OC[C@H]1O[C@@H](n2cnc3c(N)ncnc32)[C@H](O)[C@@H]1OP(=O)([O-])[O-])[C@@H](O)C(=O)NCCC(=O)NCCSC(=O)CCCC[C@@H]1SC[C@@H]2NC(=O)N[C@@H]21; InChIKey WNMONPKUDXWVKE-AJQVAGRLSA-J

KEGG C01894; MetaCyc CPD-203

Formed in:
- ATP + CoA + BIOT <=> PPi + AMP + Biotinyl-CoA (rxn00793, EC 6.2.1.11)
- CoA + Biotinyl-5-AMP => AMP + H+ + Biotinyl-CoA (rxn02669, EC 6.2.1.11)